SIR2 (SGD:S000002200)
GO-CAM causal activity model. Organism: Saccharomyces cerevisiae S288C.

Annotated activities:
- SIR2 has histone H3K14 deacetylase activity, NAD-dependent; part of negative regulation of mitophagy [mutant phenotype: PMID 41584683]
- SIR2 has histone H3K14 deacetylase activity, NAD-dependent; part of regulation of protein localization by the Cvt pathway [mutant phenotype: PMID 41584683]
- SIR2 has histone H3K14 deacetylase activity, NAD-dependent [direct assay: PMID 10693811]
- SIR2 has histone H3K9 deacetylase activity, NAD-dependent [direct assay: PMID 10693811]
- SIR2 has histone H4K16 deacetylase activity, NAD-dependent [direct assay: PMID 10693811]
- SIR2 has histone deacetylase activity, NAD-dependent; part of pexophagy [mutant phenotype: PMID 41584683]
- SIR2 has histone deacetylase activity, NAD-dependent; part of protein localization to nuclear inner membrane (part of cellular response to starvation; primary input CSA1) [mutant phenotype: PMID 42895506]
- SIR2 has histone deacetylase activity, NAD-dependent [direct assay: PMID 10811920]
- SIR2 acts in establishment of protein-containing complex localization to telomere (input telomerase holoenzyme complex) [mutant phenotype: PMID 26218225]
- SIR2 acts in double-strand break repair via nonhomologous end joining [mutant phenotype: PMID 9501103]
- SIR2 acts in negative regulation of DNA amplification [mutant phenotype: PMID 26195783]
- SIR2 acts in silent mating-type cassette heterochromatin formation [mutant phenotype: PMID 11950950, PMID 3297920]
- SIR2 acts in telomere tethering at nuclear periphery [mutant phenotype: PMID 27122604]
- SIR2 acts in chromatin organization [direct assay, genetic interaction: PMID 11553718, PMID 26951198]
- SIR2 acts in subtelomeric heterochromatin formation [mutant phenotype: PMID 11950950, PMID 1913809, PMID 9501103]
- SIR2 acts in rDNA heterochromatin formation [mutant phenotype: PMID 2647300]
- SIR2 acts in negative regulation of DNA recombination [genetic interaction, mutant phenotype: PMID 16182251, PMID 25822194]
- SIR2 acts in sister chromatid cohesion [mutant phenotype: PMID 27185881]
- SIR2 acts in regulation of DNA stability [mutant phenotype: PMID 27820830]
- SIR2 acts in negative regulation of DNA replication [mutant phenotype: PMID 15082529]
- SIR2 has zinc ion binding [automatically integrated combinatorial: PMID 30358795]
Other statements:
- SIR2 (contributes to nucleosome binding) [direct assay: PMID 19217406]
- SIR2 (located in chromosome, telomeric region (adjacent to nuclear periphery)) [mutant phenotype: PMID 27122604]
- SIR2 (located in chromosome, telomeric region) [direct assay: PMID 9710643]
- SIR2 (located in heterochromatin) [direct assay: PMID 20176978]
- SIR2 (located in nucleolus) [direct assay: PMID 9214640]
- SIR2 (part of RENT complex) [direct assay: PMID 10219244]
- SIR2 (part of chromatin silencing complex) [direct assay: PMID 9122169]